Pathway figure: Proposed pathway for toluene metabolism in R
Paper: Genomic Understanding of an Infectious Brain Disease from the Desert. Leandro F. Moreno, et al. G3 (Bethesda). 2018 Mar;8(3):909-922. PMC5844311, F5

Caption: Proposed pathway for toluene metabolism in R. mackenziei. Adapted from . CYP, cytochrome.
